An enzyme

[Reaction]
* isopyridoxal + NAD+ = 5-pyridoxolactone + NADH + H+

[Reactions in KEGG]
* Isopyridoxal + NAD+ <=> 5-Pyridoxolactone + NADH + H+ (R05084)

[Substrates]
* isopyridoxal; NAD+

[Products]
* 5-pyridoxolactone; NADH; H+

[Pathways]
* Vitamin B6 metabolism (map00750)

Name of this enzyme: isopyridoxal dehydrogenase (5-pyridoxolactone-forming)
EC 1.1.1.416
Class: Oxidoreductases > Acting on the CH-OH group of donors > With NAD+ or NADP+ as acceptor
Systematic name: isopyridoxal:NAD+ oxidoreductase (5-pyridoxolactone-forming)

[Comment]
* The enzyme, characterized from the bacterium Arthrobacter sp. Cr-7, participates in the degradation of pyridoxine. The enzyme also catalyses the activity of EC 1.2.1.102, isopyridoxal dehydrogenase (5-pyridoxate-forming).

[History]
* EC 1.1.1.416 created 2018

[References]
* Lee YC et al. Enzymes of vitamin B6 degradation. Purification and properties of isopyridoxal dehydrogenase and 5-formyl-3-hydroxy-2-methylpyridine-4-carboxylic-acid dehydrogenase. J Biol Chem 261:15106-11 (1986) PMID:3533936
